Complex: AP1G1-PACS1-FURIN complex
Species: Homo sapiens
Database: CORUM
Description: The data suggest that PACS-1 functions in a connector capacity by linking acidic cluster motifs to adaptor complexes and their associated vesicle-generating machinery.
Functions: protein targeting; intracellular protein transport; protein transport; vesicle-mediated transport
Cell line: HeLa cells
Purification: pull down
Reference: PMID 11331585

Subunits (3):
- AP1G1 (adaptor related protein complex 1 subunit gamma 1): AP-1 complex subunit gamma-1
- FURIN (furin, paired basic amino acid cleaving enzyme): Furin
- PACS1 (phosphofurin acidic cluster sorting protein 1): Phosphofurin acidic cluster sorting protein 1
